# GDPglucose:D-glucose-6-phosphate 1-alpha-D-glucosyltransferase
KEGG reaction R02168

Equation
GDP-glucose + D-Glucose 6-phosphate <=> GDP + alpha,alpha'-Trehalose 6-phosphate

Compounds
  GDP (C00035, C10H15N5O11P2)
  D-Glucose 6-phosphate (C00092, C6H13O9P)
  GDP-glucose (C00394, C16H25N5O16P2)
  alpha,alpha'-Trehalose 6-phosphate (C00689, C12H23O14P)

Substrate-product pairs
  GDP / GDP-glucose (RC00005)
  D-Glucose 6-phosphate / alpha,alpha'-Trehalose 6-phosphate (RC00049)

Enzymes
  alpha,alpha-trehalose-phosphate synthase (GDP-forming) (EC 2.4.1.36)

Comment
  Same as: R06125

Cross-references
  RHEA: 14608
